(Glc)2(GlcNAc)2(Man)9(Asn)1 (cpd21617) in ModelSEED biochemistry

KEGG G00171

Formed in:
- H2O + (Glc)3(GlcNAc)2(Man)9(Asn)1 <=> alpha-D-Glucose + (Glc)2(GlcNAc)2(Man)9(Asn)1 (rxn31490)
- H2O + (Glc)3(GlcNAc)2(Man)9(Asn)1 <=> D-Glucose + (Glc)2(GlcNAc)2(Man)9(Asn)1 (rxn39572)
Consumed in:
- H2O + (Glc)2(GlcNAc)2(Man)9(Asn)1 <=> D-Glucose + (Glc)1(GlcNAc)2(Man)9(Asn)1 (rxn39573)